Enzyme class EC 6.4.1.-: Ligases > Forming carbon-carbon bonds > Forming carbon-carbon bonds

Members:

- EC 6.4.1.1: pyruvate carboxylase. hydrogencarbonate + pyruvate + ATP = oxaloacetate + ADP + phosphate + H(+)
- EC 6.4.1.2: acetyl-CoA carboxylase. hydrogencarbonate + acetyl-CoA + ATP = malonyl-CoA + ADP + phosphate + H(+)
- EC 6.4.1.3: propionyl-CoA carboxylase. propanoyl-CoA + hydrogencarbonate + ATP = (S)-methylmalonyl-CoA + ADP + phosphate + H(+)
- EC 6.4.1.4: methylcrotonoyl-CoA carboxylase. 3-methylbut-2-enoyl-CoA + hydrogencarbonate + ATP = 3-methyl-(2E)-glutaconyl-CoA + ADP + phosphate + H(+)
- EC 6.4.1.5: geranoyl-CoA carboxylase. geranoyl-CoA + hydrogencarbonate + ATP = 3-(4-methylpent-3-en-1-yl)pent-2-enedioyl-CoA + ADP + phosphate + H(+)
- EC 6.4.1.6: acetone carboxylase. butan-2-one + hydrogencarbonate + 2 ATP + 3 H2O = 3-oxopentanoate + 2 AMP + 4 phosphate + 4 H(+)
- EC 6.4.1.7: 2-oxoglutarate carboxylase. hydrogencarbonate + 2-oxoglutarate + ATP = (S)-oxalosuccinate + ADP + phosphate + H(+)
- EC 6.4.1.8: acetophenone carboxylase. acetophenone + hydrogencarbonate + 2 ATP + H2O = 3-oxo-3-phenylpropanoate + 2 ADP + 2 phosphate + 2 H(+)
- EC 6.4.1.9: coenzyme F430 synthetase. 15,17(3)-seco-F430-17(3)-acid + ATP = coenzyme F430 + ADP + phosphate
- EC 6.4.1.10: atromentin synthase. 2 3-(4-hydroxyphenyl)pyruvate + 2 ATP = atromentin + 2 AMP + 2 diphosphate + H(+)
- EC 6.4.1.11: polyporic acid synthase. 2 3-phenylpyruvate + 2 ATP = polyporic acid + 2 AMP + 2 diphosphate + H(+)
- EC 6.4.1.12: didemethylasterriquinone D synthase. 2 indole-3-pyruvate + 2 ATP = didemethylasterriquinone D + 2 AMP + 2 diphosphate + H(+)
